EC 2.7.7.84: 2'-5' oligoadenylate synthase (BRENDA) (part 2 of 2)

Bhosle, S.; Hunt, A.; Chaudhary, J. A modified coupled spectrophotometric method to detect 2-5 oligoadenylate synthetase activity in prostate cell lines (2016), Biol. Proced. Online, 18, 009.
Organisms: Homo sapiens
Source tissue: DU-145 cell (cell line displays high enzymatic activity); prostate cancer cell line; RWPE-1 cell
Application: analysis (modified coupled spectrophotometric assay to detect 2-5 oligoadenylate synthetase enzyme activity in prostate cell lines as a model system. The phosphates generated by the OAS enzymatic reaction are coupled with conversion of the substrate 2-amino-6-mercapto-7-methylpurine ribonucleoside to a purine base product, 2-amino-6-mercapto-7-methylpurine and ribose1-phosphate via a purine nucleoside phosphorylase)

Kwon, Y.; Kang, J.; Hwang, S.; Ahn, B. The ribonuclease l-dependent antiviral roles of human 2',5'-oligoadenylate synthetase family members against hepatitis C virus (2013), FEBS Lett., 587, 156-164.
Organisms: Homo sapiens
Protein: OAS1 (P00973)
Expression: up-regulated (expression is significantly induced following interferon treatment)
Source tissue: A-549 cell (OAS1 and OAS3 transcripts are constitutively expressed); Huh-7 cell (OAS1 and OAS3 transcripts are constitutively expressed)
Application: medicine (isoforms OAS1 p46 and OAS3 p100 mediate the RNase L-dependent antiviral activity against hepatitis C virus. The expression of isoform p46 shows a notable inhibition for the protein expression from HCV JFH-1 in an RNase L-dependent manner, whereas no inhibitory effect is produced by the p42, p48 or p52 isoforms of OAS1)
Names used: OAS1

Dar, A.A.; Pradhan, T.N.; Kulkarni, D.P.; Shah, S.U.; Rao, K.V.; Chaukar, D.A.; DCruz, A.K.; Chiplunkar, S.V. Extracellular 2'5'-oligoadenylate synthetase 2 mediates T-cell receptor CD3-zeta chain down-regulation via caspase-3 activation in oral cancer (2016), Immunology, 147, 251-264.
Organisms: Homo sapiens
Source tissue: T-cell
Application: medicine (secreted OAS2 is capable of regulating T-cell receptor CD3-zeta chain expression. Incubation of T-cells with cell-free supernatants of oral tumours or recombinant human OAS2 induces caspase-3 activation, which results in CD3-zeta chain down-regulation)
Names used: OAS2

Kot, L.; Kompanets, I.; Ostapchenko, L.; Bogdanova, O. 2,5-oligoadenylate-synthetase activity in lymphoid cells of rats with experimental stress-induced gastric ulcer (2015), Russ. J. Biopharm., 7, 14-20.
Organisms: Rattus norvegicus
Source tissue: spleen (lymphoid cell of spleen); thymus (lymphoid cell of thymus, expression increases during inflammatory processes under ulcerogenic conditions caused by stress factors)
Application: medicine (in lymphoid cell of thymus, expression increases during inflammatory processes under ulcerogenic conditions caused by stress factors. Omeprazole treatment leads to increase in enzymic activity in thymocytes under stress, but not in the absence of stress. Omeprazole treatment does not increase enzymic activity in lymphoid cells of spleen)

Zhao, J.; Feng, N.; Li, Z.; Wang, P.; Qi, Z.; Liang, W.; Zhou, X.; Xu, X.; Liu, B. 2',5'-Oligoadenylate synthetase 1 (OAS1) inhibits PRRSV replication in Marc-145 cells (2016), Antiviral Res., 132, 268-273 .
Organisms: Chlorocebus sabaeus
Protein: A0A0D9S3Y6
Natural substrates and products: 3 ATP -> pppA2'p5'A2'p5'A + 2 diphosphate
Metals and ions: Mg2+ (required)
Function: malfunction (knockdown of endogenous OAS1 increases the PRRSV ORF7 mRNA level to 1.6 and 1.7times of that in control in 24 and 36 hours post-infection of PRRSV, respectively, and leads to approximate 5.5times increase of the frequency of fluorescence positive cells compared to negative control. Overexpression of OAS1 in Marc-145 cells can inhibit the replication of PRRSV); physiological function (2',5'-oligoadenylate synthetase 1 (OAS1) inhibits PRRSV replication in monkey Marc-145 cells. Antiviral activity of OAS1 has been demonstrated in mice and humans with infections of numerous RNA and DNA viruses, such as coxsackie virus, West Nile virus, Hepatitis C virus, cowpox virus, and SARS virus)
Expression: up-regulated (porcine reproductive and respiratory syndrome virus (PRRSV) infection leads to induction of 2',5'-oligoadenylate synthetase gene 1 (OAS1), an important interferon-stimulated gene)
Source tissue: Marc-145 cell
Variants: enzyme OAS1 knockdown by siRNA, or overexpression in Marc-145 cells. Three siRNAs are designed according to the published Macaque OAS1 mRNA sequence (Macaca mulatta, UniProt ID A4LAA0). Knockdown of OAS1 by siRNA significantly increases the frequency of CPE of PRRSV in Marc-145 cells
Names used: 2',5'-oligoadenylate synthetase 1; OAS1

Koul, A.; Deo, S.; Booy, E.P.; Orriss, G.L.; Genung, M.; McKenna, S.A. Impact of double-stranded RNA characteristics on the activation of human 2'-5'-oligoadenylate synthetase 2 (OAS2) (2020), Biochem. Cell Biol., 98, 70-82 .
Organisms: Homo sapiens
Protein: OAS1 (P00973), OAS2 (P29728)
Natural substrates and products: 3 ATP -> pppA2'p5'A2'p5'A + 2 diphosphate
Substrates and products: catalytic activity of OAS proteins incubated with polyriboinosinic polyribocytidylic acid [poly (I:C)] in a buffered solution with ATP and MgCl2 at 37°C
Metals and ions: Mg2+ (required)
Activators (+): dsRNA (OAS1 can be catalytically activated by dsRNA of any length greater than 19 bp. Highly structured viral RNAs are established OAS1 activators, but they are not able to activate OAS2 enzymatic activity based on the lack of extended stretches of dsRNA of greater than 35 bp. In-vitro transcribtion of WNV 5' TR, WNV 3' TR, VAI, VAIDELTATS, HIV-TAR, and EBER-1 from linearized plasmids using T7 polymerase, with the exceptions of HIV-TAR and EBER-1, all viral RNAs can activate OAS1 to some extent. Whereas 5'-TR and 3'-TR achieve potent activation, VAI and VAIDELTATS are only modestly above baseline); dsRNA (OAS2 shows a marked increase in activity with increasing dsRNA length with a minimum requirement of 35 bp. Activation of OAS2 is also more efficient when the dsRNA contained 3'-overhangs, despite no significant impact on binding affinity. The OAS2 activation potential is dependent on dsRNA length, kinetic analysis, overview. In-vitro transcribtion of WNV 5' TR, WNV 3' TR, VAI, VAIDELTATS, HIV-TAR, and EBER-1 from linearized plasmids using T7 polymerase, none of the RNAs can activate isozyme OAS2); highly structured viral RNAs that are established OAS1 activators are not able to activate OAS2 enzymatic activity based on the lack of extended stretches of dsRNA of greater than 35 bp. Phosphorylation state of the 5' end of dsRNA activators does not affect OAS2 activation
Function: evolution (isozyme OAS1 belongs to the 2'-5'-oligoadenylate synthetases (OAS) family of interferon-inducible enzymes that act as pattern recognition receptors (PRR) to bind double-stranded RNA (dsRNA) during viral infection. The C-terminal catalytic domain of OAS2 (DII) shares strong sequence homology and catalytic aspartic acids (D408, D410, D481) with OAS1); evolution (isozyme OAS2 belongs to the 2'-5'-oligoadenylate synthetases (OAS) family of interferon-inducible enzymes that act as pattern recognition receptors (PRR) to bind double-stranded RNA (dsRNA) during viral infection. The C-terminal catalytic domain of OAS2 (DII) shares strong sequence homology and catalytic aspartic acids (D408, D410, D481) with OAS1iral infection); physiological function (different dsRNA length requirement of OAS2 suggests non-overlapping biological functions)
Expression: up-regulated (isozyme OAS2 is interferon-inducible)
Source tissue: HEK-293T cell
Subunits: x * 39200, recombinant FLAG-tagged OAS2 domain I, SDS-PAGE, x * 41500, FLAG-tagged OAS2 domain II, x * 69000, recombinant full-length FLAG-tagged OAS2, SDS-PAGE
pH optimum: 7.4 (assay at)
Temperature optimum: 37 °C (assay at)
Cloning: gene OAS1, recombinant expression of His-tagged OAS1 p42 isoform in Escherichia coli strain BL21(DE3)RIL; gene OAS2, recombinant expression of N-terminally FLAG-tagged OAS1 p69 isoform in Escherichia coli, and of N-terminally FLAG-tagged OAS2 domain I (DI1-331) or domain II (DII332-687), recombinant expression of N-terminally FLAG-tagged OAS2 in HEK-293T cells
Purification: recombinant FLAG-tagged full-length enzyme and enzyme domains I and II from Escherichia coli by immunoaffinity chromatography using a anti-DYKDDDDK G1 affinity resin, followed by dialysis and gel filtration; recombinant His-tagged OAS1 p42 isoform from Escherichia coli strain BL21(DE3)RIL by nickel affinity chromatography, tag cleavage by TEV protease, and dialysis
Names used: 2'-5'-oligoadenylate synthetase 1; 2'-5'-oligoadenylate synthetase 2; OAS1; OAS2

Gonzalez, K.J.; Moncada-Giraldo, D.M.; Gutierrez, J.B. In silico identification of potential inhibitors against human 2'-5'-oligoadenylate synthetase (OAS) proteins (2020), Comput. Biol. Chem., 85, 107211 .
Organisms: Homo sapiens
Protein: OAS1 (P00973), OAS2 (P29728), OAS3 (Q9Y6K5)
Natural substrates and products: 3 ATP -> pppA2'p5'A2'p5'A + 2 diphosphate
Substrates and products: 3 ATP -> pppA2'p5'A2'p5'A + 2 diphosphate (during the synthesis of 2-5A, one ATP, known as the donor, transfers its AMP moiety to a second ATP, known as the acceptor. For polymerization, the acceptor ATP is replaced by a growing chain of 2-5A)
Cofactors: ATP (activates, after stimulation with dsRNA, OAS requires two Mg2+ ions and two molecules of ATP to perform its enzymatic activity. Residues Ser396, Gln528, Lys547, Lys566, and Tyr567 are involved in positioning of the donor ATP, while residues Val412, Arg463, Leu483, Ser 521, Thr522, Thr525, and Gln528 are involved in positioning of the acceptor ATP); ATP (activates, after stimulation with dsRNA, OAS requires two Mg2+ ions and two molecules of ATP to perform its enzymatic activity. Residues Ser63, Gln194, Lys213, Gln229, and Tyr230 are involved in positioning of the donor ATP, while residues Val79, Arg130, Leu150, Ser 187, Thr188, Thr191, and Gln194 are involved in positioning of the acceptor ATP); ATP (activates, after stimulation with dsRNA, OAS requires two Mg2+ ions and two molecules of ATP to perform its enzymatic activity. Residues Ser804, Gln931, Lys950, Gln969, and His970 are involved in positioning of the donor ATP, while residues Val820, Arg869, Leu890, Ser924, Thr925, Thr928, and Gln931 are involved in positioning of the acceptor ATP)
Metals and ions: Mg2+ (activates, after stimulation with dsRNA, OAS requires two Mg2+ ions and two molecules of ATP to perform its enzymatic activity. The Mg2+ ions play a critical role in positioning the substrates in an ideal geometry for the reaction, binding structure modeling, overview)
Inhibitors (-): inhibitor screening and identification of 12 compounds exerting competitive inhibition in the ATP binding site1 of OAS1 protein, independently of the activation state of the enzyme, docking and interaction study. Although there is little correlation between specific chemical fragments and their interactions, intermolecular contacts with OAS catalytic triad and other critical amino acids are mainly promoted by heterocycles with Pi electrons and hydrogen bond acceptors; inhibitor screening and identification of 18 compounds exerting competitive inhibition in the ATP binding site of OAS2 protein, independently of the activation state of the enzyme, docking and interaction study. Although there is little correlation between specific chemical fragments and their interactions, intermolecular contacts with OAS catalytic triad and other critical amino acids are mainly promoted by heterocycles with Pi electrons and hydrogen bond acceptors; inhibitor screening and identification of 7 compounds exerting competitive inhibition in the ATP binding site of OAS3 protein, independently of the activation state of the enzyme, docking and interaction study. Although there is little correlation between specific chemical fragments and their interactions, intermolecular contacts with OAS catalytic triad and other critical amino acids are mainly promoted by heterocycles with Pi electrons and hydrogen bond acceptors; ZINC06786354; ZINC06900324; ZINC09561278; ZINC09561285; ZINC09561289; ZINC09561296; ZINC20417720; ZINC33034925
Function: enzyme structure homology modeling. The active site is formed by residues Asp408, Asp410, Asp481; enzyme structure homology modeling. The active site is formed by residues Asp75, Asp77, Asp148; enzyme structure homology modeling. The active site is formed by residues Asp816, Asp818, Asp888; physiological function (as part of the type I IFN signaling, the 2'-5'-oligoadenylate synthetase (OAS) proteins are involved in the progression of several non-viral diseases. OAS is correlated with immune-modulatory functions that promote chronic inflammatory conditions, autoimmune disorders, cancer, and infectious diseases)
Crystal structure: OAS crystal structures analysis; OAS crystal structures analysis, PDB ID 4IG8
Cloning: gene OAS1, sequence comparisons; gene OAS2, sequence comparisons; gene OAS3, sequence comparisons
Names used: 2'-5'-oligoadenylate synthetase; OAS; OAS1; OAS2; OAS3

Tag-El-Din-Hassan, H.T.; Morimatsu, M.; Agui, T. Functional analysis of duck, goose, and ostrich 2'-5'-oligoadenylate synthetase (2018), Infect. Genet. Evol., 62, 220-232 .
Organisms: Anas platyrhynchos, Anser cygnoides, Gallus gallus, Struthio camelus australis
Protein: A0A1B1V538 [Anas platyrhynchos]; A0A1B1V537 [Anser cygnoides]; H9L0X6 [Gallus gallus]; A0A093JNH5 [Struthio camelus australis]
Natural substrates and products: 3 ATP -> pppA2'p5'A2'p5'A + 2 diphosphate [Anas platyrhynchos, Anser cygnoides, Struthio camelus australis, Gallus gallus]
Substrates and products: enzyme chOASL possesses the enzymatic activity to convert the ATP to 2'-5'-A up to tetramer [Gallus gallus]; enzyme duOASL possesses the enzymatic activity to convert the ATP to 2'-5'-A up to tetramer [Anas platyrhynchos]; enzyme goOASL possesses the enzymatic activity to convert the ATP to 2'-5'-A up to tetramer [Anser cygnoides]; enzyme osOASL possesses the enzymatic activity to convert the ATP to 2'-5'-A up to tetramer, very low activity [Struthio camelus australis]
Metals and ions: Mg2+ (required) [Anas platyrhynchos, Anser cygnoides, Struthio camelus australis, Gallus gallus]
Function: physiological function (the enzyme shows inhibitory activity on WNV replicon replication) [Anas platyrhynchos, Anser cygnoides, Struthio camelus australis, Gallus gallus]
pH optimum: 7.4 (assay at) [Anas platyrhynchos, Anser cygnoides, Struthio camelus australis, Gallus gallus]
Temperature optimum: 30 °C (assay at) [Anas platyrhynchos, Anser cygnoides, Struthio camelus australis, Gallus gallus]
Cloning: gene N308_13623, DNA and amino acid sequence determination and analysis, sequence comparisons of avian OASL enzymes, phylogenetic analysis, recombinant expression of EGFP-tagged enzyme in HEK-293FT and BHK-21 cells [Struthio camelus australis]; gene OAS-L, DNA and amino acid sequence determination and analysis, sequence comparisons of avian OASL enzymes, phylogenetic analysis, recombinant expression of EGFP-tagged enzyme in HEK-293FT and BHK-21 cells [Anas platyrhynchos, Anser cygnoides]; gene OASL, DNA and amino acid sequence determination and analysis, sequence comparisons of avian OASL enzymes, phylogenetic analysis, recombinant expression of EGFP-tagged enzyme in HEK-293FT and BHK-21 cells [Gallus gallus]
Names used: 2'-5'-oligoadenylate synthetase [Anas platyrhynchos, Anser cygnoides, Struthio camelus australis, Gallus gallus]; chOASL [Gallus gallus]; duOASL [Anas platyrhynchos]; goOASL [Anser cygnoides]; N308_13623 [Struthio camelus australis]; OAS [Anas platyrhynchos, Anser cygnoides, Struthio camelus australis, Gallus gallus]; OAS-L [Anas platyrhynchos, Anser cygnoides]; OAS3 [Struthio camelus australis]; OASL [Gallus gallus]; osOAS1 [Struthio camelus australis]

Tag-El-Din-Hassan, H.T.; Sasaki, N.; Torigoe, D.; Morimatsu, M.; Agui, T. Analysis of the relationship between enzymatic and antiviral activities of the chicken oligoadenylate synthetase-like (2017), J. Interferon Cytokine Res., 37, 71-80 .
Organisms: Gallus gallus
Protein: H9L0X6
Natural substrates and products: 3 ATP -> pppA2'p5'A2'p5'A + 2 diphosphate
Metals and ions: Mg2+ (required)
Function: physiological function (enzyme ChOAS-L possesses enzymatic activity to convert ATP into 2'-5'-linked oligoadenylates and antiviral activity against West Nile virus (WNV) replicon, relationship between enzymatic and antiviral activities of the chicken oligoadenylate synthetase-like, overview. The ChOAS-L antiviral activity is independent of enzymatic activity. Analysis of the mechanism of antiviral activity against the flavivirus replication of ChOAS-L)
Variants: construction of enzyme mutants, ChOAS-L-A-FL, which is ChOAS-L-A conjugated with the Flag-Tag DYKDDDDK sequence, is used for generation of eight mutations: The DELTALxxxP domain, DELTAP-LooP domain, DELTAD-D box domain, 5 KR-RR-K193H (one AA substitution), DELTAKR-RR, and ChOAS-L-B (the other allele) are generated by site-directed mutagenesis. The other two mutations, DELTAUbL2 domain and DELTAUbL1/UbL2 domains, are generated in addition. All mutated variants are enzymatically inactive except for ChOAS-L-ADELTAUbL2, but all mutants shows antiviral activity to inhibit the replication of the WNV replicon except for the ChOAS-L-ADELTAUbL1/UbL2, which shows a partial inhibition compared to the wild-type ChOAS-L-A or the other mutant enzyme variants
pH optimum: 7.4 (assay at)
Temperature optimum: 30 °C (assay at)
Cloning: gene OASL, wild-type and mutant enzymes are ectopically expressed in HEK 293FT cells to analyze the enzymatic activity, and in BHK-21 and BALB/3T3 cells to analyze the antiviral activity using WNV replicon
Names used: ChOAS-L; OASL; oligoadenylate synthetase-like

Leisching, G.; Ali, A.; Cole, V.; Baker, B. 2'-5'-Oligoadenylate synthetase-like protein inhibits intracellular M. tuberculosis replication and promotes proinflammatory cytokine secretion (2020), Mol. Immunol., 118, 73-78 .
Organisms: Homo sapiens
Protein: OASL (Q15646)
Natural substrates and products: 3 ATP -> pppA2'p5'A2'p5'A + 2 diphosphate
Metals and ions: Mg2+ (required)
Function: malfunction (the effects of OASL silencing on cytokine and chemokine (MCP-1) secretion in THP-1 macrophages can be summarised as follows: I. TNF-alpha and IL-1beta secretion is enhanced during mycobacterial infection in the presence of OASL, II. OASL enhances MCP-1 production in response to THP-1 infection by pathogenic mycobacteria only, and III. IL-10 production is unaffected by the presence/absence of OASL. Silencing of OASL promotes intracellular replication of pathogenic and non-pathogenic mycobacteria, OASL exerts a suppressive effect on intracellular mycobacterial replication); physiological function (human 2'-5'-oligoadenylate synthetase-like protein inhibits intracellular Mycobacterium tuberculosis replication and promotes proinflammatory cytokine secretion)
Expression: up-regulated (pathogenic Mycobacterium tuberulosis infection induces OASL expression in THP1 macrophages 24 h post-infection)
Source tissue: THP-1 cell
Variants: OASL knockdown via siRNA
Names used: 2'-5'-oligoadenylate synthetase-like; OASL

Skrivergaard, S.; Jensen, M.S.; Rolander, T.B.; Nguyen, T.B.N.; Bundgaard, A.; Nejsum, L.N.; Martensen, P.M. The cellular localization of the p42 and p46 oligoadenylate synthetase 1 isoforms and their impact on mitochondrial respiration (2019), Viruses, 11, 1122 .
Organisms: Homo sapiens
Protein: OAS1 (P00973) (2 isozymes of OAS1, p42 and p46)
Function: physiological function (the observed differences in anti-viral activity between the human OAS1 p46 and p42 isoforms are not fully understood. The protein expression of these isoforms is determined by the SNP rs10774671, either being an A or a G allele resulting in expression of either the p42 or the p46 isoform. The rs10774671 SNP and in extension the discrepancy between the p42 and p46 isoforms have been directly associated with several viral diseases includingWest Nile Virus infections, susceptibility to hepatitis B virus (HBV) infections and Sjögren's syndrome development, liver fibrosis progression and response to interferon therapy during hepatitis C virus (HCV) infections as well as in tuberculosis. In all of these instances, it is the G allele (i.e. the OAS1 p46 isoform) that confers resistance, while the p42 variant is associated with a higher risk in these infectious diseases. It has also been shown that the p46 isoform, but not the p42 isoform, facilitate RNase L-dependent anti-viral activity against HCV in cultured Huh7 cells)
Localisation: cytosol (OAS1 p42 isoform); mitochondrion (OAS1 p46 isoform); the CaaX motif (C = cysteine, a = aliphatic amino acid, X = terminal amino acid) in OAS1 is of key importance to the cellular localization, it is present in the C-terminal of only the p46 isoform, localization study, detailed overview. The wild-type OAS1 p42 isozyme is highly dispersed in the cytosol, but changes to a more organelle-associated protein when the CaaX motif is added. The same correlation between the CaaX motif and spatial distribution can be observed with endogenous OAS1 protein in IFN-beta treated HeLa cells (only p42) and HT-1080 cells (mainly p46)
Source tissue: HeLa cell (IFN-beta treated HeLa cells contain only isozyme p42); HT-1080 cell (contains mainly isozyme p46)
Cloning: gene OAS1, the gene is 25414 base pairs long and consists of eight exons. Of these exons, the first five exons from the 5' end are translated into the core protein while the latter three exons enable alternative splicing into the six known protein isoforms of OAS1. Two of these isoforms are the p42 and p46 variants named due to their theoretical size of about 42 and about 46 kDa, the expression pattern between these two variants is related to one single nucleotide polymorphism (SNP), the SNP rs10774671. The SNP is an A/G variation locates in the splice acceptor site of exon 7 which results in either the A allele expressing the p42 isoform or the G allele expressing the p46 isoform. Recombinant expression of C-terminally EGFP-tagged isozymes in HeLa cells, where the C-terminus of OAS1 p46 and its CaaX motif is in itself not enough for membrane translocation
Names used: OAS; OAS1; oligoadenylate synthetase 1; p42; p42 oligoadenylate synthetase 1; P46; p46 oligoadenylate synthetase 1

Liao, X.; Xie, H.; Li, S.; Ye, H.; Li, S.; Ren, K.; Li, Y.; Xu, M.; Lin, W.; Duan, X.; Yang, C.; Chen, L. 2',5'-Oligoadenylate synthetase 2 (OAS2) inhibits Zika virus replication through activation of type I IFN signaling pathway (2020), Viruses, 12, 418 .
Organisms: Homo sapiens
Protein: OAS2 (P29728)
Natural substrates and products: 3 ATP -> pppA2'p5'A2'p5'A + 2 diphosphate
Metals and ions: Mg2+ (required)
Function: malfunction (OAS2 knockdown increases ZIKV replication. Overexpression of OAS2 modestly increases the IFN-induced p-STAT1 both with IFN treatment and without IFN treatment compared to control. OAS2 overexpression also increases ISRE activity and some classical ISGs expression including Myxovirus resistance-A (MxA) and interferon-induced protein 2 (IFIT2)); metabolism (the human 2',5'-oligoadenylate synthetase (OAS) are IFN-induced genes that play an essential role in the antiviral activity of IFNs. The OAS family is composed of four gene members, including OAS1, OAS2, OAS3, and OAS-like protein (OASL), differing in numbers of OAS domain, type of synthesized 2-5A and oligomerization level); physiological function (2',5'-oligoadenylate synthetase 2 (OAS2) inhibits Zika virus replication through activation of type I IFN signaling pathway. ZIKV infection induces OAS2 expression through a RIG-I-dependent pathway. OAS2 overexpression inhibits ZIKV replication, while OAS2 knockdown increases ZIKV replication. OAS2 inhibits ZIKV replication through enhanced IFNbeta expression, leading to the activation of the Jak/STAT signaling pathway)
Expression: up-regulated (ZIKV infection induces OAS2 expression through a RIG-I-dependent pathway)
Source tissue: 2fTGH cell; A-549 cell; Huh-7 cell; Huh-7.5.1 cell; U-5A cell
Variants: OAS2 knockdown increases ZIKV replication. Overexpression of OAS2 modestly increases the IFN-induced p-STAT1 both with IFN treatment and without IFN treatment compared to control. OAS2 overexpression also increases ISRE activity and some classical ISGs expression including Myxovirus resistance-A (MxA) and interferon-induced protein 2 (IFIT2)
Cloning: gene OAS2, DNA and amino acid sequencing, RNA sequence library production, and complete transcriptome analysis of A549 cells with and without Zika virus (ZIKV) infection, quantitative real-time PCR expression analysis
Names used: 2',5'-oligoadenylate synthetase 2; OAS2